Reaction: 1-hexadecanoyl-2-4,7,10,13,16,19-docosahexaenoyl-sn-glycerol-3-phosphate (MNXM1093532) + choline (MNXM90) = Phosphatidylcholine(16:0/22:6(4Z,7Z,10Z,13Z,16Z,19Z)) (MNXM1093731) + H2O (WATER)
Not balanced or not checked.

The same reaction in each source database:
- BiGG: Choline C5H14NO + H+ + 1-hexadecanoyl-2-4,7,10,13,16,19-docosahexaenoyl-sn-glycerol-3-phosphate = H2O H2O + Phosphatidylcholine(16:0/22:6(4Z,7Z,10Z,13Z,16Z,19Z))

Names: Phospholipase D (16:0/22:6(4Z,7Z,10Z,13Z,16Z,19Z)) (phosphatidylcholine)

Source identifiers: BiGG PLDPC_PALM_DHA_c
MetaNetX MNXR162160
